Procaine
Rattus norvegicus, Comparative Toxicogenomics Database, MeSH D011343

Procaine results in increased activity of protein:
- Trpv1 (PMID 18172555)

Effects on cell and tissue processes:
- Procaine inhibits the reaction [[methylmercuric chloride affects cellular calcium ion homeostasis] which results in increased abundance of Calcium], in Cerebral Cortex, Neurons, Cells, Cultured, Cytosol (PMID 35678294)
- Procaine inhibits the reaction [[methylmercuric chloride affects endoplasmic reticulum calcium ion homeostasis] which results in increased export of Calcium], in Cerebral Cortex, Neurons, Cells, Cultured, Endoplasmic Reticulum (PMID 35678294)
- Procaine inhibits the reaction [hippuric acid results in decreased glucose metabolic process], in Kidney Cortex (PMID 1706104)
- Clofibrate inhibits the reaction [[Procaine inhibits the reaction [Norepinephrine results in increased lipid catabolic process]] which results in increased abundance of Cyclic AMP], in Adipocytes (PMID 162783)
- Procaine inhibits the reaction [Norepinephrine results in increased lipid catabolic process], in Adipocytes (PMID 162783)
- [Procaine inhibits the reaction [Norepinephrine results in increased lipid catabolic process]] which results in increased abundance of Cyclic AMP, in Adipocytes (PMID 162783)
- Procaine inhibits the reaction [[methylmercuric chloride affects mitochondrial calcium ion homeostasis] which results in increased abundance of Calcium], in Cerebral Cortex, Neurons, Cells, Cultured, Mitochondria (PMID 35678294)
